Monitoring the kinetics of sialic acid biosynthesis in mammalian cell lines
Monitoring Dynamic Glycosylation in Vivo Using Supersensitive Click Chemistry. Hao Jiang, et al. Bioconjug Chem. 2014 Apr 16;25(4):698-706. PMC3993875, F2

Monitoring the kinetics of sialic acid biosynthesis in mammalian cell lines. (A) Sialic acid biosynthetic pathway. Metabolic conversion of Ac4ManNAl into a cell surface sialoside proceeds by the sequential action of nonspecific esterases (a), ManNAc 6-kinase (b), sialic acid 9-phosphate synthase (c), sialic acid 9-phosphatase (d), CMP-sialic acid synthetase (e), CMP-sialic acid Golgi transporter (f), and sialyltransferases (g). Monitoring the kinetics of sialic acid biosynthesis in Jurkat cells using (B) Ac4ManNAl (50 μM) and (C) SiaNAl (1.5 mM) as the metabolic precursor. (D) Monitoring the kinetics of sialic acid biosynthesis in CHO cells using SiaNAl (2 mM) as the metabolic precursor. Data shown in (D) were obtained using biotin azide 7.
